PA2G4 (proliferation-associated 2G4, 38kDa)
Signalling relations curated in SPIKE. Organism: Homo sapiens.

Upstream: MYC activates (+) PA2G4 by transcription regulation. MYC putative target genes [Zeller 2006, PMID 17093053]
Interacts with: TRAF6 (Y2H) [PMID 17145710, 17353931]; TOP1 (Y2H) [PMID 17145710]; EXOSC5 (Y2H) [PMID 15231747]; NUCLEOLIN (Y2H) [PMID 17145710]; EIF6 (Y2H) [PMID 17145710, 17353931]; E2F1 (Y2H) [PMID 11268000, 17145710]; SGK1 (Y2H) [PMID 17145710, 17353931]; ERBB3 (IP) [PMID 15583694, 16189514]; NPM1 [PMID 15064750]; SH3GLB2 (IP) [PMID 20562859]; HLA-B (Y2H) [PMID 17145710, 17353931]; PRKAB1 (Y2H) [PMID 17145710, 17353931]; RB1 (IP) [PMID 11268000, 16189514]; PABPC1 (Y2H) [PMID 17145710]; ATG5 (Y2H) [PMID 17145710, 17353931]; AR (Y2H) [PMID 12165860, 15583694, 17145710]; ALK (Y2H) [PMID 17145710]; HDAC2 (Y2H) [PMID 12682367, 17145710]; H1-1 (Y2H) [PMID 17145710]; RPLP2 (Y2H) [PMID 17145710]; RPLP0 (Y2H) [PMID 17145710]; RPL28 (Y2H) [PMID 17145710]; RPL24 (Y2H) [PMID 17145710]; RPL27 (Y2H) [PMID 17145710]; RPL15 (Y2H) [PMID 17145710]
Interacts with: RPL21 (Y2H) [PMID 17145710]; RPL18 (Y2H) [PMID 17145710]; RPL12 (Y2H) [PMID 17145710]; RPL11 (Y2H) [PMID 17145710]; RPL8 (Y2H) [PMID 17145710]; RPL4 (Y2H) [PMID 17145710]; IKBKE (Y2H) [PMID 17145710, 17353931]